A human signalling or metabolic network element (an asterisk marks a variant)

## Definition
X -> BAX

## Steps
1) X activates BAX.

## Perturbants
* K21854 (X)  X; HBV protein X

## Genes
* BAX; BCL2 associated X, apoptosis regulator (GeneID 581)

This network is HBV HBx to Crosstalk between extrinsic and intrinsic apoptotic pathways.
KEGG network element N00534, Homo sapiens
Type: Pathogen

## Network maps
* Apoptosis (nt06524)
* Hepatocellular carcinoma (nt06263)
* Hepatitis B virus (HBV) (nt06162)

## Pathways
* Hepatitis B (hsa05161)

## Diseases
* Hepatocellular carcinoma (H00048)

## References
* Kim HJ et al. Hepatitis B virus X protein induces apoptosis by enhancing translocation of Bax to mitochondria. IUBMB Life 60:473-80 (2008) doi:10.1002/iub.68
* Gao WY et al. Hepatitis B virus X protein sensitizes HL-7702 cells to oxidative stress-induced apoptosis through modulation of the mitochondrial permeability transition pore. Oncol Rep 37:48-56 (2017) doi:10.3892/or.2016.5225
